MNXR150725: amorpha-4,11-diene,[reduced NADPH---hemoprotein reductase]:oxygen oxidoreductase (12-hydroxylating)

Reaction: (+)-artemisinic alcohol + [Oxidized NADPH---hemoprotein reductase] + H2O = (+)-amorpha-4,11-diene + [Reduced NADPH---hemoprotein reductase] + O2
Not balanced or not checked.
Compounds:
- (+)-artemisinic alcohol (MNXM10742; chebi:64783), C15H24O, charge 0, SMILES C=C(CO)[C@@H]1CC[C@@H](C)[C@@H]2CCC(C)=C[C@@H]21
- [Oxidized NADPH---hemoprotein reductase] (MNXM729103; keggC:C03161)
- H2O (WATER; mnx:WATER), H2O, charge 0, SMILES [H]O[H]
- (+)-amorpha-4,11-diene (MNXM3912; chebi:52026), C15H24, charge 0, SMILES C=C(C)[C@@H]1CC[C@@H](C)[C@@H]2CCC(C)=C[C@@H]21
- [Reduced NADPH---hemoprotein reductase] (MNXM728239; keggC:C03024)
- O2 (MNXM735438; chebi:15379), O2, charge 0, SMILES O=O
EC numbers: 1.14.14.114 (amorpha-4,11-diene 12 monooxygenase)

The same reaction in each source database:
- KEGG R10023 (amorpha-4,11-diene,[reduced NADPH---hemoprotein reductase]:oxygen oxidoreductase (12-hydroxylating)): Amorpha-4,11-diene + Oxygen + [Reduced NADPH---hemoprotein reductase] <=> Artemisinic alcohol + [Oxidized NADPH---hemoprotein reductase] + H2O
